Automatic matches of the figure's words to Homo sapiens gene names (unchecked): GHR, JAK2, SRC, SHE, GRB2, GH2

Caption: Effects of growth hormone (GH) on the vascular endothelium. The interaction GH–GHR (growth hormone receptor) produces the activation of the associated Janus kinase 2 (JAK2), which induces the phosphorylation (red circles) of tyrosine located in the cytoplasmic receptor domain, leading to the phosphorylation of GH-signaling pathways, such as signal transducers and activators of transcription (STATS). Among STATS (STATS 1 and 3 not shown in the Figure), STAT5 homodimerizes and is translocated to the nucleus, where it induces the transcription of a series of genes. Activated JAK2, acting on the insulin receptor substrate (IRS) induces the phosphorylation of phosphoinositide 3-kinase (PI3K) which, in turn, activates the cell survival factor serine-threonine kinase (Akt). This inhibits the proapoptotic enzyme Caspase 3 (red arrow), but it also activates endothelial nitric oxide synthase (eNOS) (blue arrow). Activated eNOS promotes the synthesis of nitric oxide (NO) (from L-Arginine and O2) and the formation of L-Citrulline. The formed NO flows from the cytoplasm to the muscle cell layer of the blood vessels, producing its relaxation and consequent vasodilation. The interaction GH–GHR also induces the activation of the Shc adapter proteins, which leads to the activation of the Grb2–SOS–Ras–Raf–MEK–ERK (extracellular signal-regulated kinase) pathway (Raf is not shown in the figure). Activated ERK translocates into the nucleus of the endothelial cells (ECs) and regulates the expression of genes involved in cell proliferation, differentiation, and survival, but it also regulates cell motility and migration (key for the formation of new vessels). The GH–GHR interaction also activates focal adhesion kinase (FAK). SHP: protein tyrosine phosphatase. Blue arrows: stimulation. Red arrow: inhibition. Black arrows: Translocation to the nucleus. 1: endocrine GH. 2: endothelial GH: plays and auto/paracrine role and in situations of the absence of endocrine GH perhaps plays the role of the former (black line).
Paper: Why Should Growth Hormone (GH) Be Considered a Promising Therapeutic Agent for Arteriogenesis? Insights from the GHAS Trial. Diego Caicedo, et al. Cells. 2020 Apr;9(4):807. PMC7226428, F1
Pathway figure: Growth hormone (GH) on the vascular endothelium
